PEG10 (paternally expressed 10)
Homo sapiens, OmniPath curated transcription factor targets

Targets, with the resources that list them (1):
- ALDOA (aldolase, fructose-bisphosphate A): PAZAR; PMID 12760745, 9571041
